Reaction: ATP + D-Xylulose <-> ADP + D-Xylulose 5-phosphate (SABIO-RK)

Aspergillus niger: xylulokinase (EC 2.7.1.17).
  - ATP + D-Xylulose => ADP + D-Xylulose 5-phosphate; rate law Michaelis-Menten; recombinant; pH 7.8, 30 °C; concentration(D-Xylulose) 0.0001 to 0.005 M, concentration(ATP) 0.001 M, Vmax 0.0336 katal g^-1, Km(D-Xylulose) 0.00076 M
  - D-Xylulose + ATP => ADP + D-Xylulose 5-phosphate; rate law Michaelis-Menten; recombinant; pH 7.8, 30 °C; concentration(ATP) 1e-05 to 0.005 M, Vmax 0.0336 katal g^-1, Km(ATP) 6.1e-05 M, concentration(D-Xylulose) 0.005 M
  - ATP + D-Xylulose => D-Xylulose 5-phosphate + ADP; rate law Competitive inhibition; recombinant; pH 7.8, 30 °C; concentration(D-Xylulose) 0.00075 M, Ki(ADP) 9e-05 M
  - ATP + D-Xylulose => ADP + D-Xylulose 5-phosphate; rate law Competitive inhibition; recombinant; pH 7.8, 30 °C; concentration(D-Xylulose) 0.00075 M, Ki(AMP) 0.0127 M, Ki(AMP) 0.00072 M
  - ATP + D-Xylulose => ADP + D-Xylulose 5-phosphate; rate law Noncompetitive inhibition; recombinant; pH 7.8, 30 °C; concentration(ATP) 6e-05 M, Ki(AMP) 0.0013 M, Ki(AMP) 0.00097 M
Homo sapiens: xylulokinase (EC 2.7.1.17).
  - ATP + D-Xylulose => ADP + D-Xylulose 5-phosphate; rate law Michaelis-Menten; recombinant; 25 °C; concentration(unknown compound) 1.6e-09 M, concentration(D-Xylulose) 0 to 0.00025 M, Km(D-Xylulose) 2.4e-05 ± 3e-06 M, kcat/Km(D-Xylulose) 1.5e+06 ± 4e+05 M^-1 s^-1, concentration(ATP) 0.6 M, kcat 35 ± 5 s^-1
  - D-Xylulose + ATP => D-Xylulose 5-phosphate + ADP; rate law Competitive inhibition; recombinant; 25 °C; concentration(D-Xylulose) 0 to 0.00025 M, concentration(unknown compound) 1.6e-09 M, concentration(5-Deoxy-5-fluoro-D-xylulose) 1.5e-06 to 0.00017 M, concentration(ATP) 0.6 M, Ki(5-Deoxy-5-fluoro-D-xylulose) 2.5e-05 ± 2e-06 M